MNXR168837: acyl-lipid (8-3)-desaturase

Reaction: 2 Fe(II)-[cytochrome b5] + an (8Z,11Z,14Z,17Z)-eicosatetraenoyl-containing glycerolipid + O2 = 2 Fe(III)-[cytochrome b5] + a (5Z,8Z,11Z,14Z,17Z)-eicosapentaenoyl-containing glycerolipid + 2 H2O
Not balanced or not checked.
EC numbers: 1.14.19.30 (acyl-lipid (8-3)-desaturase)

The same reaction in each source database:
- Rhea 46264: an (8Z,11Z,14Z,17Z)-eicosatetraenoyl-containing glycerolipid + 2 Fe(II)-[cytochrome b5] + O2 + 2 H(+) = a (5Z,8Z,11Z,14Z,17Z)-eicosapentaenoyl-containing glycerolipid + 2 Fe(III)-[cytochrome b5] + 2 H2O
